KPNA1: pathway-derived functional interactions
Reactome functional interaction network. Organism: Homo sapiens.

KPNA1 is acted on by [activation, catalysis] AAAS, NDC1, NUP107, NUP133, NUP153, NUP155, NUP160, NUP188, NUP205, NUP210, NUP214, NUP35, NUP37, NUP42, NUP43, NUP50, NUP54, NUP58, NUP62, NUP85, NUP88, NUP93, NUP98, POM121, POM121C, RAE1, RANBP2, SEC13, SEH1L, TPR.
KPNA1 is functionally linked, without direction, to [same complex, same reaction, shared input] BANF1, HMGA1, PSIP1.
KPNA1 is functionally linked, without direction, to [same complex, shared input] CDKN1B, DFFA, DFFB, IRF9, KPNB1, ORC6, STAT1, STAT2.
KPNA1 is functionally linked, without direction, to [shared input] SFN, YWHAB, YWHAE, YWHAG, YWHAH, YWHAQ, YWHAZ.
KPNA1 is inhibited by (-) [inhibition] ISG15.